Compound: Lathosterol
KEGG compound C01189
Also called: 5alpha-Cholest-7-en-3beta-ol

## Properties
  Formula: C27H46O
  Exact mass: 386.3549
  Mol weight: 386.65

## Reactions
  Lathosterol <=> 5alpha-Cholest-8-en-3beta-ol (R03353, EC 5.3.3.5)
  Lathosterol + CO2 + 4 H2O + 3 NADP+ <=> Methostenol + 3 Oxygen + 3 NADPH + 3 H+ (R04328, EC 1.1.1.170, 1.1.1.270)
  Lathosterol + NADP+ <=> 5alpha-Cholesta-7,24-dien-3beta-ol + NADPH + H+ (R05703, EC 1.3.1.72)
  Lathosterol + 2 Ferrocytochrome b5 + Oxygen + 2 H+ <=> 7-Dehydrocholesterol + 2 Ferricytochrome b5 + 2 H2O (R07215, EC 1.14.19.20)

## Pathways
  Steroid biosynthesis (map00100)
  Metabolic pathways (map01100)
  Biosynthesis of secondary metabolites (map01110)

## Modules
  Cholesterol biosynthesis, FPP => cholesterol (M00101)

## Classification
  Lipids > ST  Sterol lipids > ST01 Sterols > ST0101 Cholesterol and derivatives

## Cross-references
  CAS: 80-99-9
  PubChem: 4415
  ChEBI: 17168
  LIPIDMAPS: LMST01010089
  KNApSAcK: C00023744
  J-GLOBAL: J9.827B
